Regulog: LexA - Cyanobacteria
Species: Cyanobacteria
Database: RegPrecise 3
Biological process: SOS response
Effector: DNA damage
Regulator family: LexA
Regulator type: Transcription factor
Regulation mode: repressor
Genomes: Synechococcus sp. PCC 7002 (2 genes); Cyanothece sp. PCC 8801 (2 genes); Cyanothece sp. ATCC 51142 (3 genes); Prochlorococcus marinus str. MIT 9313 (4 genes); Synechococcus sp. WH 8102 (3 genes); Nostoc sp. PCC 7120 (6 genes); Gloeobacter violaceus PCC 7421 (1 genes); Synechococcus sp. JA-3-3Ab (1 genes); Cyanothece sp. PCC 7425 (4 genes); Microcystis aeruginosa NIES-843 (2 genes)
Most common sites: ACTACACTTGTATT, AGTACGATTGAACT, AGAACAGTTGTATG, AGTACTTATGTTCG, AGTACCCATGTTCT, AATACTTTTGTACT

Regulated gene orthologs, most conserved first:
- recA (Recombinase A): 7 of 10 genomes (SYNPCC7002_A0426, cce_4639, PMT1727, SYNW2062, all3272, Cyan7425_1671, MAE_16070)
- SYNPCC7002_A0856 (Conserved hypothetical protein, no COGs): 6 of 10 genomes (PCC8801_1259, cce_3128, all0854, gll1134, CYA_0805, Cyan7425_4886)
- lexA (SOS-response repressor and protease LexA (EC 3.4.21.88)): 5 of 10 genomes (PCC8801_2186, cce_1899, PMT0380, alr4908, Cyan7425_1233)
- ssb (single-stranded DNA-binding protein): 4 of 10 genomes (SYNPCC7002_A0119, alr0088, Cyan7425_1469, MAE_39060)
- umuC (DNA polymerase V, subunit C): 2 of 10 genomes (PMT0638, SYNW1043)
- umuD (DNA polymerase V, subunit D): 2 of 10 genomes (PMT0635, SYNW1044)
- recG (ATP-dependent DNA helicase RecG (EC 3.6.1.-)): 1 of 10 genomes (all4789)
